Pathway figure: Complicity of Alpha-synuclein oligomer and calcium dyshomeostasis in selective neuronal vulnerability in Lewy body disease
Paper: Complicity of α-synuclein oligomer and calcium dyshomeostasis in selective neuronal vulnerability in Lewy body disease. Kenji Yamamoto. Arch Pharm Res. 2021;44(6):564-573. PMC8254713, F1

Caption: α-Synuclein oligomers and intraneural calcium dyshomeostasis play key roles in the pathophysiological mechanism of LBD. Genetic and environmental risk factors promote LBD pathology, including the production of α-synuclein (αSn) oligomers and the disturbance of Ca2+ homeostasis in LBD-vulnerable neurons, mutually strengthening the metabolic and proteostatic burden, and increasing the neuron-to-neuron propagation of αSn pathology and neuroinflammation. These pathophysiological alterations cause selective neuronal vulnerability and the spreading of LBD pathology. The metabolic and proteostatic burden includes mitochondrial dysfunction, the autophagy and lysosomal pathway and the ubiquitin proteasome system (UPS), and ER stress. LBD-vulnerable neurons share the features underlying Ca2+ dyshomeostasis, such as being autonomous pacemaker neurons, having broad and slow spikes, and low levels of Ca2+ binding protein. Note that neurons that do not have such Ca2+-related properties, such as neocortical neurons, are also prone to damage in LBD patients with cognitive decline
